JNK Signaling pathway in metabolic inflammation
Attack of the kinases: JNK signaling in metabolism. Iara Fernández-González, et al. Am J Physiol Regul Integr Comp Physiol. 2026 Apr 01;330(4). PMC13046426, F2

The c-Jun N-terminal kinase (JNK) signaling cascade is activated by metabolic stressors such as reactive oxygen species (ROS), hormones, and proinflammatory cytokines. These stimuli trigger upstream kinases that phosphorylate JNK isoforms (JNK1, JNK2, JNK3), resulting in the phosphorylation of the transcription factor c-Jun. Activated c-Jun becomes part of the activator protein-1 (AP-1) complex, which promotes the transcription of proinflammatory cytokines
